A drug

[Properties]
* Formula: C20H26ClNO5
* Exact mass: 395.1500
* Mol weight: 395.87

[Efficacy]
* Anticoagulant, Vasodilator, Platelet aggregation inhibitor

[Interactions]
* Drug interaction

[Class]
* Blood modifier agent
* DG01950  Antithrombotic agent
* DG01708  Coumarin anticoagulant
* DG01712  Antiplatelet agent

This drug is Cloricromen (INN).
KEGG drug D07139

[Classification]
* Anatomical Therapeutic Chemical (ATC) classification > B BLOOD AND BLOOD FORMING ORGANS > B01 ANTITHROMBOTIC AGENTS > B01A ANTITHROMBOTIC AGENTS > B01AC Platelet aggregation inhibitors excl. heparin > B01AC02 Cloricromen
* Drug groups > Blood modifier agent > DG01950  Antithrombotic agent > DG01708  Coumarin anticoagulant > DG00154  Cloricromen
* Drug groups > Blood modifier agent > DG01950  Antithrombotic agent > DG01712  Antiplatelet agent > DG00154  Cloricromen

[Comment]
* ATC code: B01AC02
* Chemical structure group: DG00154

[Cross-references]
* CAS: 68206-94-0
* PubChem: 51091478
* LigandBox: D07139
* J-GLOBAL: J22.686F
